Curated chemical-gene interactions, Comparative Toxicogenomics Database
Organism: Rattus norvegicus

Effects on cell and tissue processes:
- [Lithium Chloride co-treated with the compound] results in increased membrane lipid catabolic process, in Kidney (PMID 3753101)

Compound: sodium carbonate (MeSH C005686)
